MNXR161770: Phospholipid: diacylglycerol acyltransferase (14:0/14:0/16:1(9Z))

Reaction: 1-18:2(9Z,12Z)-2-lysophosphatidylethanolamine + Triacylglycerol (14:0/14:0/16:1(9Z)) = Phosphatidylethanolamine(18:2(9Z,12Z)/16:1(9Z)) + 1,2 ditetradecanoylglycerol
Not balanced or not checked.
Compounds:
- 1-18:2(9Z,12Z)-2-lysophosphatidylethanolamine (MNXM1091656; biggM:1agpe182)
- Triacylglycerol (14:0/14:0/16:1(9Z)) (MNXM1094158; biggM:tag1401401619Z)
- Phosphatidylethanolamine(18:2(9Z,12Z)/16:1(9Z)) (MNXM1093890; biggM:pe182n61619Z)
- 1,2 ditetradecanoylglycerol (MNXM2902; chebi:83320), C31H60O5, charge 0, SMILES CCCCCCCCCCCCCC(=O)OCC(CO)OC(=O)CCCCCCCCCCCCC

The same reaction in each source database:
- BiGG PLDAGAT_MYRS_MYRS_HDE_PE_16_c (Phospholipid: diacylglycerol acyltransferase (14:0/14:0/16:1(9Z))): 1-18:2(9Z,12Z)-2-lysophosphatidylethanolamine + Triacylglycerol (14:0/14:0/16:1(9Z)) = 1,2-Diacyl-sn-glycerol (ditetradecanoyl, n-C14:0) + Phosphatidylethanolamine(18:2(9Z,12Z)/16:1(9Z))
